RNASEH2C (ribonuclease H2, subunit C)
Signalling relations curated in SPIKE. Organism: Homo sapiens.

Interacts with: USHBP1 (Y2H) [PMID 16189514]; DAZAP2 (Y2H) [PMID 16189514]; ZBED1 (Y2H) [PMID 16189514]